Barbamide (cpd11334) in ModelSEED biochemistry

formula C20H23Cl3N2O2S, charge 0, mass 460.0; SMILES CO/C(=C/C(=O)N(C)[C@@H](Cc1ccccc1)c1nccs1)C[C@H](C)C(Cl)(Cl)Cl; InChIKey UGNRFJOMRFTXSQ-ITRHSTPOSA-N

KEGG C15693; MetaCyc CPD-10375

Formed in:
- H2O [inside] + ATP [inside] + Barbamide [outside] => ADP [inside] + Phosphate [inside] + H+ [inside] + Barbamide [inside] (rxn18598, EC 3.6.3.23)